One subsystem of iECSF_1327, a genome-scale metabolic model of Escherichia coli SE15: 246 reactions and 24 genes (part 1 of 2).

reaction | equation | compartment | EC | gene rule | PMID
Acyl-(acyl carrier protein):phosphate acyltransferase (C12:0) | Dodecanoyl-ACP (n-C12:0ACP) + H+ + Phosphate -> Acyl carrier protein + Dodecanoly-phosphate (n-C12:0) | cytosol | - | ECSF_0993 and ECSF_0989 | -
Acyl-phosphate:glycerol-3-phosphate acyltransferase (C12:0) | Dodecanoly-phosphate (n-C12:0) + Glycerol 3-phosphate -> 1-dodecanoyl-sn-glycerol 3-phosphate + H+ + Phosphate | cytosol | - | ECSF_2903 | -
1-tetradecanoyl-sn-glycerol 3-phosphate O-acyltransferase (n-C12:0) | 1-dodecanoyl-sn-glycerol 3-phosphate + Dodecanoyl-ACP (n-C12:0ACP) -> Acyl carrier protein + 1,2-didodecanoyl-sn-glycerol 3-phosphate | cytosol | 2.3.1.51 | ECSF_2853 | -
CDP-diacylglycerol synthetase (n-C12:0) | CTP + H+ + 1,2-didodecanoyl-sn-glycerol 3-phosphate -> CDP-1,2-didodecanoylglycerol + Diphosphate | cytosol | 2.7.7.41 | ECSF_0190 | -
CDP-Diacylglycerol pyrophostatase (n-C12:0) | CDP-1,2-didodecanoylglycerol + H2O -> CMP + 2 H+ + 1,2-didodecanoyl-sn-glycerol 3-phosphate | cytosol | 3.6.1.26 | ECSF_3778 | -
Phosphatidate phosphatase (n-C12:0) | H2O + 1,2-didodecanoyl-sn-glycerol 3-phosphate -> 1,2-Diacyl-sn-glycerol (didodecanoyl, n-C12:0) + Phosphate | cytosol | - | ECSF_1260 | -
Diacylglycerol kinase (n-C12:0) | 1,2-Diacyl-sn-glycerol (didodecanoyl, n-C12:0) + ATP -> ADP + H+ + 1,2-didodecanoyl-sn-glycerol 3-phosphate | cytosol | - | ECSF_3898 | -
Phosphatidylglycerol synthase (n-C12:0) | CDP-1,2-didodecanoylglycerol + Glycerol 3-phosphate -> CMP + H+ + Phosphatidylglycerophosphate (didodecanoyl, n-C12:0) | cytosol | 2.7.8.5 | ECSF_1764 | -
Phosphatidylglycerol phosphate phosphatase (n-C14:0) | H2O + Phosphatidylglycerophosphate (didodecanoyl, n-C12:0) -> Phosphatidylglycerol (didodecanoyl, n-C12:0) + Phosphate | cytosol | 3.1.3.27 | ECSF_1260 or ECSF_0378 | -
Lysophospholipase L2 (acyltransferase, 2-acyl-glycerophosphoethanolamine, n-C12:0) | 2-Acyl-sn-glycero-3-phosphoethanolamine (n-C12:0) + Phosphatidylglycerol (didodecanoyl, n-C12:0) -> Acyl phosphatidylglycerol (n-C12:0) + Sn-Glycero-3-phosphoethanolamine | cytosol | - | ECSF_3665 | -
Glycerophosphodiester phosphodiesterase (Glycerophosphoethanolamine) | Sn-Glycero-3-phosphoethanolamine + H2O -> Ethanolamine + Glycerol 3-phosphate + H+ | cytosol | 3.1.4.46, 3.1.4.2 | ECSF_3266 | -
Acyl-phosphate:glycerol-3-phosphate acyltransferase (C14:0) | Glycerol 3-phosphate + Tetradecanoyl-phosphate (n-C14:0) -> 1-tetradecanoyl-sn-glycerol 3-phosphate + H+ + Phosphate | cytosol | - | ECSF_2903 | -
1-tetradecanoyl-sn-glycerol 3-phosphate O-acyltransferase (n-C14:0) | 1-tetradecanoyl-sn-glycerol 3-phosphate + Myristoyl-ACP (n-C14:0ACP) -> Acyl carrier protein + 1,2-ditetradecanoyl-sn-glycerol 3-phosphate | cytosol | 2.3.1.51 | ECSF_2853 | -
CDP-diacylglycerol synthetase (n-C14:0) | CTP + H+ + 1,2-ditetradecanoyl-sn-glycerol 3-phosphate -> CDP-1,2-ditetradecanoylglycerol + Diphosphate | cytosol | 2.7.7.41 | ECSF_0190 | -
CDP-Diacylglycerol pyrophostatase (n-C14:0) | CDP-1,2-ditetradecanoylglycerol + H2O -> CMP + 2 H+ + 1,2-ditetradecanoyl-sn-glycerol 3-phosphate | cytosol | 3.6.1.26 | ECSF_3778 | -
Phosphatidate phosphatase (n-C14:0) | H2O + 1,2-ditetradecanoyl-sn-glycerol 3-phosphate -> 1,2-Diacyl-sn-glycerol (ditetradecanoyl, n-C14:0) + Phosphate | cytosol | - | ECSF_1260 | -
Diacylglycerol kinase (n-C14:0) | 1,2-Diacyl-sn-glycerol (ditetradecanoyl, n-C14:0) + ATP -> ADP + H+ + 1,2-ditetradecanoyl-sn-glycerol 3-phosphate | cytosol | - | ECSF_3898 | -
Phosphatidylglycerol synthase (n-C14:0) | CDP-1,2-ditetradecanoylglycerol + Glycerol 3-phosphate -> CMP + H+ + Phosphatidylglycerophosphate (ditetradecanoyl, n-C14:0) | cytosol | - | ECSF_1764 | -
Phosphatidylglycerol phosphate phosphatase (n-C14:0) | H2O + Phosphatidylglycerophosphate (ditetradecanoyl, n-C14:0) -> Phosphatidylglycerol (ditetradecanoyl, n-C14:0) + Phosphate | cytosol | - | ECSF_1260 or ECSF_0378 | -
Lysophospholipase L2 (acyltransferase, 2-acyl-glycerophosphoethanolamine, n-C14:0) | 2-Acyl-sn-glycero-3-phosphoethanolamine (n-C14:0) + Phosphatidylglycerol (ditetradecanoyl, n-C14:0) -> Acyl phosphatidylglycerol (n-C14:0) + Sn-Glycero-3-phosphoethanolamine | cytosol | - | ECSF_3665 | -
Lysophospholipase L2 (acyltransferase, 2-acyl-glycerophosphoglycerol, n-C14:0) | 2-Acyl-sn-glycero-3-phosphoglycerol (n-C14:0) + Phosphatidylglycerol (ditetradecanoyl, n-C14:0) -> Acyl phosphatidylglycerol (n-C14:0) + Glycerophosphoglycerol | cytosol | - | ECSF_3665 | -
Glycerophosphodiester phosphodiesterase (Glycerophosphoglycerol) | Glycerophosphoglycerol + H2O -> Glycerol 3-phosphate + Glycerol + H+ | cytosol | 3.1.4.46 | ECSF_3266 | -
Acyl-phosphate:glycerol-3-phosphate acyltransferase (C14:1) | Glycerol 3-phosphate + Tetradecanoyl-phosphate (n-C14:1) -> 1-tetradec-7-enoyl-sn-glycerol 3-phosphate + H+ + Phosphate | cytosol | - | ECSF_2903 | -
1-tetradec-7-enoyl-sn-glycerol 3-phosphate O-acyltransferase (n-C14:1) | 1-tetradec-7-enoyl-sn-glycerol 3-phosphate + Cis-tetradec-7-enoyl-[acyl-carrier protein] (n-C14:1) -> Acyl carrier protein + 1,2-ditetradec-7-enoyl-sn-glycerol 3-phosphate | cytosol | 2.3.1.51 | ECSF_2853 | -
CDP-diacylglycerol synthetase (n-C14:1) | CTP + H+ + 1,2-ditetradec-7-enoyl-sn-glycerol 3-phosphate -> CDP-1,2-ditetradec-7-enoylglycerol + Diphosphate | cytosol | 2.7.7.41 | ECSF_0190 | -
CDP-Diacylglycerol pyrophostatase (n-C14:1) | CDP-1,2-ditetradec-7-enoylglycerol + H2O -> CMP + 2 H+ + 1,2-ditetradec-7-enoyl-sn-glycerol 3-phosphate | cytosol | 3.6.1.26 | ECSF_3778 | -
Phosphatidate phosphatase (n-C14:1) | H2O + 1,2-ditetradec-7-enoyl-sn-glycerol 3-phosphate -> 1,2-Diacyl-sn-glycerol (ditetradec-7-enoyl, n-C14:1) + Phosphate | cytosol | - | ECSF_1260 | -
Diacylglycerol kinase (n-C14:1) | 1,2-Diacyl-sn-glycerol (ditetradec-7-enoyl, n-C14:1) + ATP -> ADP + H+ + 1,2-ditetradec-7-enoyl-sn-glycerol 3-phosphate | cytosol | - | ECSF_3898 | -
Phosphatidylglycerol synthase (n-C14:1) | CDP-1,2-ditetradec-7-enoylglycerol + Glycerol 3-phosphate -> CMP + H+ + Phosphatidylglycerophosphate (ditetradec-7-enoyl, n-C14:1) | cytosol | - | ECSF_1764 | -
Phosphatidylglycerol phosphate phosphatase (n-C14:1) | H2O + Phosphatidylglycerophosphate (ditetradec-7-enoyl, n-C14:1) -> Phosphatidylglycerol (ditetradec-7-enoyl, n-C14:1) + Phosphate | cytosol | - | ECSF_1260 or ECSF_0378 | -
Lysophospholipase L2 (acyltransferase, 2-acyl-glycerophosphoethanolamine, n-C14:1) | 2-Acyl-sn-glycero-3-phosphoethanolamine (n-C14:1) + Phosphatidylglycerol (ditetradec-7-enoyl, n-C14:1) -> Acyl phosphatidylglycerol (n-C14:1) + Sn-Glycero-3-phosphoethanolamine | cytosol | - | ECSF_3665 | -
Lysophospholipase L2 (acyltransferase, 2-acyl-glycerophosphoglycerol, n-C14:1) | 2-Acyl-sn-glycero-3-phosphoglycerol (n-C14:1) + Phosphatidylglycerol (ditetradec-7-enoyl, n-C14:1) -> Acyl phosphatidylglycerol (n-C14:1) + Glycerophosphoglycerol | cytosol | - | ECSF_3665 | -
Phosphatidylserine syntase (n-C14:1) | CDP-1,2-ditetradec-7-enoylglycerol + L-Serine -> CMP + H+ + Phosphatidylserine (ditetradec-7-enoyl, n-C14:1) | cytosol | - | ECSF_2424 | -
Phosphatidylserine decarboxylase (n-C14:1) | H+ + Phosphatidylserine (ditetradec-7-enoyl, n-C14:1) -> CO2 + Phosphatidylethanolamine (ditetradec-7-enoyl, n-C14:1) | cytosol | - | ECSF_4049 | -
Acyl-phosphate:glycerol-3-phosphate acyltransferase (C16:0) | Glycerol 3-phosphate + Hexadecanoyl-phosphate (n-C16:0) -> 1-hexadecanoyl-sn-glycerol 3-phosphate + H+ + Phosphate | cytosol | - | ECSF_2903 | -
1-hexadecanoyl-sn-glycerol 3-phosphate O-acyltransferase (n-C16:0) | 1-hexadecanoyl-sn-glycerol 3-phosphate + Palmitoyl-ACP (n-C16:0ACP) -> Acyl carrier protein + 1,2-dihexadecanoyl-sn-glycerol 3-phosphate | cytosol | 2.3.1.51 | ECSF_2853 | -
CDP-diacylglycerol synthetase (n-C16:0) | CTP + H+ + 1,2-dihexadecanoyl-sn-glycerol 3-phosphate -> CDP-1,2-dihexadecanoylglycerol + Diphosphate | cytosol | 2.7.7.41 | ECSF_0190 | -
CDP-Diacylglycerol pyrophostatase (n-C16:0) | CDP-1,2-dihexadecanoylglycerol + H2O -> CMP + 2 H+ + 1,2-dihexadecanoyl-sn-glycerol 3-phosphate | cytosol | 3.6.1.26 | ECSF_3778 | -
Phosphatidate phosphatase (n-C16:0) | H2O + 1,2-dihexadecanoyl-sn-glycerol 3-phosphate -> 1,2-Diacyl-sn-glycerol (dihexadecanoyl, n-C16:0) + Phosphate | cytosol | 3.1.3.4 | ECSF_1260 | -
Diacylglycerol kinase (n-C16:0) | 1,2-Diacyl-sn-glycerol (dihexadecanoyl, n-C16:0) + ATP -> ADP + H+ + 1,2-dihexadecanoyl-sn-glycerol 3-phosphate | cytosol | 2.7.1.107 | ECSF_3898 | -
Phosphatidylglycerol synthase (n-C16:0) | CDP-1,2-dihexadecanoylglycerol + Glycerol 3-phosphate -> CMP + H+ + Phosphatidylglycerophosphate (dihexadecanoyl, n-C16:0) | cytosol | 2.7.8.5 | ECSF_1764 | -
Phosphatidylglycerol phosphate phosphatase (n-C16:0) | H2O + Phosphatidylglycerophosphate (dihexadecanoyl, n-C16:0) -> Phosphatidylglycerol (dihexadecanoyl, n-C16:0) + Phosphate | cytosol | 3.1.3.27 | ECSF_0378 or ECSF_1260 | -
Lysophospholipase L2 (acyltransferase, 2-acyl-glycerophosphoethanolamine, n-C16:0) | 2-Acyl-sn-glycero-3-phosphoethanolamine (n-C16:0) + Phosphatidylglycerol (dihexadecanoyl, n-C16:0) -> Acyl phosphatidylglycerol (n-C16:0) + Sn-Glycero-3-phosphoethanolamine | cytosol | - | ECSF_3665 | -
Lysophospholipase L2 (acyltransferase, 2-acyl-glycerophosphoglycerol, n-C16:0) | 2-Acyl-sn-glycero-3-phosphoglycerol (n-C16:0) + Phosphatidylglycerol (dihexadecanoyl, n-C16:0) -> Acyl phosphatidylglycerol (n-C16:0) + Glycerophosphoglycerol | cytosol | - | ECSF_3665 | -
Phosphatidylserine syntase (n-C16:0) | CDP-1,2-dihexadecanoylglycerol + L-Serine -> CMP + H+ + Phosphatidylserine (dihexadecanoyl, n-C16:0) | cytosol | 2.7.8.8 | ECSF_2424 | -
Phosphatidylserine decarboxylase (n-C16:0) | H+ + Phosphatidylserine (dihexadecanoyl, n-C16:0) -> CO2 + Phosphatidylethanolamine (dihexadecanoyl, n-C16:0) | cytosol | 4.1.1.65 | ECSF_4049 | -
Acyl-phosphate:glycerol-3-phosphate acyltransferase (C16:1) | Glycerol 3-phosphate + Hexadecanoyl-phosphate (n-C16:1) -> 1-hexadec-9-enoyl-sn-glycerol 3-phosphate + H+ + Phosphate | cytosol | - | ECSF_2903 | -
1-hexadec-7-enoyl-sn-glycerol 3-phosphate O-acyltransferase (n-C16:1) | 1-hexadec-9-enoyl-sn-glycerol 3-phosphate + Cis-hexadec-9-enoyl-[acyl-carrier protein] (n-C16:1) -> Acyl carrier protein + 1,2-dihexadec-9-enoyl-sn-glycerol 3-phosphate | cytosol | 2.3.1.51 | ECSF_2853 | -
CDP-diacylglycerol synthetase (n-C16:1) | CTP + H+ + 1,2-dihexadec-9-enoyl-sn-glycerol 3-phosphate -> CDP-1,2-dihexadec-9-enoylglycerol + Diphosphate | cytosol | 2.7.7.41 | ECSF_0190 | -
CDP-Diacylglycerol pyrophostatase (n-C16:1) | CDP-1,2-dihexadec-9-enoylglycerol + H2O -> CMP + 2 H+ + 1,2-dihexadec-9-enoyl-sn-glycerol 3-phosphate | cytosol | 3.6.1.26 | ECSF_3778 | -
Phosphatidate phosphatase (n-C16:1) | H2O + 1,2-dihexadec-9-enoyl-sn-glycerol 3-phosphate -> 1,2-Diacyl-sn-glycerol (dihexadec-9-enoyl, n-C16:1) + Phosphate | cytosol | - | ECSF_1260 | -
Diacylglycerol kinase (n-C16:1) | 1,2-Diacyl-sn-glycerol (dihexadec-9-enoyl, n-C16:1) + ATP -> ADP + H+ + 1,2-dihexadec-9-enoyl-sn-glycerol 3-phosphate | cytosol | - | ECSF_3898 | -
Phosphatidylglycerol synthase (n-C16:1) | CDP-1,2-dihexadec-9-enoylglycerol + Glycerol 3-phosphate -> CMP + H+ + Phosphatidylglycerophosphate (dihexadec-9-enoyl, n-C16:1) | cytosol | 2.7.8.5 | ECSF_1764 | -
Phosphatidylglycerol phosphate phosphatase (n-C16:1) | H2O + Phosphatidylglycerophosphate (dihexadec-9-enoyl, n-C16:1) -> Phosphatidylglycerol (dihexadec-9-enoyl, n-C16:1) + Phosphate | cytosol | 3.1.3.27 | ECSF_1260 or ECSF_0378 | -
Cyclopropane fatty acid synthase (Phosphatidylglycerol, n-C16:0) | 2 S-Adenosyl-L-methionine + Phosphatidylglycerol (dihexadec-9-enoyl, n-C16:1) -> 2 S-Adenosyl-L-homocysteine + Cyclopropane phosphatidylglycerol (dihexadec-9,10-cyclo-anoyl, n-C16:0 cyclo) + 2 H+ | cytosol | 2.1.1.79 | ECSF_1523 | -
Lysophospholipase L2 (acyltransferase, 2-acyl-glycerophosphoethanolamine, n-C16:1) | 2-Acyl-sn-glycero-3-phosphoethanolamine (n-C16:1) + Phosphatidylglycerol (dihexadec-9-enoyl, n-C16:1) -> Acyl phosphatidylglycerol (n-C16:1) + Sn-Glycero-3-phosphoethanolamine | cytosol | - | ECSF_3665 | -
Lysophospholipase L2 (acyltransferase, 2-acyl-glycerophosphoglycerol, n-C16:1) | 2-Acyl-sn-glycero-3-phosphoglycerol (n-C16:1) + Phosphatidylglycerol (dihexadec-9-enoyl, n-C16:1) -> Acyl phosphatidylglycerol (n-C16:1) + Glycerophosphoglycerol | cytosol | - | ECSF_3665 | -
Phosphatidylserine syntase (n-C16:1) | CDP-1,2-dihexadec-9-enoylglycerol + L-Serine -> CMP + H+ + Phosphatidylserine (dihexadec-9-enoyl, n-C16:1) | cytosol | 2.7.8.8 | ECSF_2424 | -
Phosphatidylserine decarboxylase (n-C16:1) | H+ + Phosphatidylserine (dihexadec-9-enoyl, n-C16:1) -> CO2 + Phosphatidylethanolamine (dihexadec-9enoyl, n-C16:1) | cytosol | 4.1.1.65 | ECSF_4049 | -
Cyclopropane fatty acid synthase (Phosphatidylethanolamine, n-C16:0) | 2 S-Adenosyl-L-methionine + Phosphatidylethanolamine (dihexadec-9enoyl, n-C16:1) -> 2 S-Adenosyl-L-homocysteine + Cyclopropane phosphatidylethanolamine (dihexadec-9,10-cyclo-anoyl, n-C16:0 cyclo) + 2 H+ | cytosol | 2.1.1.79 | ECSF_1523 | -
Acyl-phosphate:glycerol-3-phosphate acyltransferase (C18:0) | Glycerol 3-phosphate + Octadecanoyl-phosphate (n-C18:0) -> 1-octadecanoyl-sn-glycerol 3-phosphate + H+ + Phosphate | cytosol | - | ECSF_2903 | -
1-octadecanoyl-sn-glycerol 3-phosphate O-acyltransferase (n-C18:0) | 1-octadecanoyl-sn-glycerol 3-phosphate + Octadecanoyl-ACP (n-C18:0ACP) -> Acyl carrier protein + 1,2-dioctadecanoyl-sn-glycerol 3-phosphate | cytosol | 2.3.1.51 | ECSF_2853 | -
CDP-diacylglycerol synthetase (n-C18:0) | CTP + H+ + 1,2-dioctadecanoyl-sn-glycerol 3-phosphate -> CDP-1,2-dioctadecanoylglycerol + Diphosphate | cytosol | 2.7.7.41 | ECSF_0190 | -
CDP-Diacylglycerol pyrophostatase (n-C18:0) | CDP-1,2-dioctadecanoylglycerol + H2O -> CMP + 2 H+ + 1,2-dioctadecanoyl-sn-glycerol 3-phosphate | cytosol | 3.6.1.26 | ECSF_3778 | -
Phosphatidate phosphatase (n-C18:0) | H2O + 1,2-dioctadecanoyl-sn-glycerol 3-phosphate -> 1,2-Diacyl-sn-glycerol (dioctadecanoyl, n-C18:0) + Phosphate | cytosol | - | ECSF_1260 | -
Diacylglycerol kinase (n-C18:0) | 1,2-Diacyl-sn-glycerol (dioctadecanoyl, n-C18:0) + ATP -> ADP + H+ + 1,2-dioctadecanoyl-sn-glycerol 3-phosphate | cytosol | - | ECSF_3898 | -
Phosphatidylglycerol synthase (n-C18:0) | CDP-1,2-dioctadecanoylglycerol + Glycerol 3-phosphate -> CMP + H+ + Phosphatidylglycerophosphate (dioctadecanoyl, n-C18:0) | cytosol | 2.7.8.5 | ECSF_1764 | -
Phosphatidylglycerol phosphate phosphatase (n-C18:0) | H2O + Phosphatidylglycerophosphate (dioctadecanoyl, n-C18:0) -> Phosphatidylglycerol (dioctadecanoyl, n-C18:0) + Phosphate | cytosol | 3.1.3.27 | ECSF_0378 or ECSF_1260 | -
Lysophospholipase L2 (acyltransferase, 2-acyl-glycerophosphoethanolamine, n-C18:0) | 2-Acyl-sn-glycero-3-phosphoethanolamine (n-C18:0) + Phosphatidylglycerol (dioctadecanoyl, n-C18:0) -> Acyl phosphatidylglycerol (n-C18:0) + Sn-Glycero-3-phosphoethanolamine | cytosol | - | ECSF_3665 | -
Lysophospholipase L2 (acyltransferase, 2-acyl-glycerophosphoglycerol, n-C18:0) | 2-Acyl-sn-glycero-3-phosphoglycerol (n-C18:0) + Phosphatidylglycerol (dioctadecanoyl, n-C18:0) -> Acyl phosphatidylglycerol (n-C18:0) + Glycerophosphoglycerol | cytosol | - | ECSF_3665 | -
Phosphatidylserine syntase (n-C18:0) | CDP-1,2-dioctadecanoylglycerol + L-Serine -> CMP + H+ + Phosphatidylserine (dioctadecanoyl, n-C18:0) | cytosol | 2.7.8.8 | ECSF_2424 | -
Phosphatidylserine decarboxylase (n-C18:0) | H+ + Phosphatidylserine (dioctadecanoyl, n-C18:0) -> CO2 + Phosphatidylethanolamine (dioctadecanoyl, n-C18:0) | cytosol | 4.1.1.65 | ECSF_4049 | -
Acyl-phosphate:glycerol-3-phosphate acyltransferase (C18:1) | Glycerol 3-phosphate + Octadecanoyl-phosphate (n-C18:1) -> 1-octadec-11-enoyl-sn-glycerol 3-phosphate + H+ + Phosphate | cytosol | - | ECSF_2903 | -
1-octadec-7-enoyl-sn-glycerol 3-phosphate O-acyltransferase (n-C18:1) | 1-octadec-11-enoyl-sn-glycerol 3-phosphate + Cis-octadec-11-enoyl-[acyl-carrier protein] (n-C18:1) -> Acyl carrier protein + 1,2-dioctadec-11-enoyl-sn-glycerol 3-phosphate | cytosol | 2.3.1.51 | ECSF_2853 | -
CDP-diacylglycerol synthetase (n-C18:1) | CTP + H+ + 1,2-dioctadec-11-enoyl-sn-glycerol 3-phosphate -> CDP-1,2-dioctadec-11-enoylglycerol + Diphosphate | cytosol | 2.7.7.41 | ECSF_0190 | -
CDP-Diacylglycerol pyrophostatase (n-C18:1) | CDP-1,2-dioctadec-11-enoylglycerol + H2O -> CMP + 2 H+ + 1,2-dioctadec-11-enoyl-sn-glycerol 3-phosphate | cytosol | 3.6.1.26 | ECSF_3778 | -
Phosphatidate phosphatase (n-C18:1) | H2O + 1,2-dioctadec-11-enoyl-sn-glycerol 3-phosphate -> 1,2-Diacyl-sn-glycerol (dioctadec-11-enoyl, n-C18:1) + Phosphate | cytosol | - | ECSF_1260 | -
Diacylglycerol kinase (n-C18:1) | 1,2-Diacyl-sn-glycerol (dioctadec-11-enoyl, n-C18:1) + ATP -> ADP + H+ + 1,2-dioctadec-11-enoyl-sn-glycerol 3-phosphate | cytosol | - | ECSF_3898 | -
Phosphatidylglycerol synthase (n-C18:1) | CDP-1,2-dioctadec-11-enoylglycerol + Glycerol 3-phosphate -> CMP + H+ + Phosphatidylglycerophosphate (dioctadec-11-enoyl, n-C18:1) | cytosol | 2.7.8.5 | ECSF_1764 | -
Phosphatidylglycerol phosphate phosphatase (n-C18:1) | H2O + Phosphatidylglycerophosphate (dioctadec-11-enoyl, n-C18:1) -> Phosphatidylglycerol (dioctadec-11-enoyl, n-C18:1) + Phosphate | cytosol | 3.1.3.27 | ECSF_1260 or ECSF_0378 | -
Cyclopropane fatty acid synthase (Phosphatidylglycerol, n-C18:0) | 2 S-Adenosyl-L-methionine + Phosphatidylglycerol (dioctadec-11-enoyl, n-C18:1) -> 2 S-Adenosyl-L-homocysteine + Cyclopropane phosphatidylglycerol (dioctadec-11,12-cyclo-anoyl, n-C18:0 cyclo) + 2 H+ | cytosol | 2.1.1.79 | ECSF_1523 | -
Lysophospholipase L2 (acyltransferase, 2-acyl-glycerophosphoethanolamine, n-C18:1) | 2-Acyl-sn-glycero-3-phosphoethanolamine (n-C18:1) + Phosphatidylglycerol (dioctadec-11-enoyl, n-C18:1) -> Acyl phosphatidylglycerol (n-C18:1) + Sn-Glycero-3-phosphoethanolamine | cytosol | - | ECSF_3665 | -
Lysophospholipase L2 (acyltransferase, 2-acyl-glycerophosphoglycerol, n-C18:1) | 2-Acyl-sn-glycero-3-phosphoglycerol (n-C18:1) + Phosphatidylglycerol (dioctadec-11-enoyl, n-C18:1) -> Acyl phosphatidylglycerol (n-C18:1) + Glycerophosphoglycerol | cytosol | - | ECSF_3665 | -
Phosphatidylserine syntase (n-C18:1) | CDP-1,2-dioctadec-11-enoylglycerol + L-Serine -> CMP + H+ + Phosphatidylserine (dioctadec-11-enoyl, n-C18:1) | cytosol | 2.7.8.8 | ECSF_2424 | -
Phosphatidylserine decarboxylase (n-C18:1) | H+ + Phosphatidylserine (dioctadec-11-enoyl, n-C18:1) -> CO2 + Phosphatidylethanolamine (dioctadec-11-enoyl, n-C18:1) | cytosol | 4.1.1.65 | ECSF_4049 | -
Cyclopropane fatty acid synthase (Phosphatidylethanolamine, n-C18:0) | 2 S-Adenosyl-L-methionine + Phosphatidylethanolamine (dioctadec-11-enoyl, n-C18:1) -> 2 S-Adenosyl-L-homocysteine + Cyclopropane phosphatidylethanolamine (dioctadec-11,12-cyclo-anoyl, n-C18:0 cyclo) + 2 H+ | cytosol | 2.1.1.79 | ECSF_1523 | -
Glycerol-3-phosphate acyltransferase (C12:0) | Dodecanoyl-ACP (n-C12:0ACP) + Glycerol 3-phosphate -> 1-dodecanoyl-sn-glycerol 3-phosphate + Acyl carrier protein | cytosol | 2.3.1.15 | ECSF_0993 and ECSF_3897 | -
Glycerol-3-phosphate acyltransferase (C14:0) | Glycerol 3-phosphate + Myristoyl-ACP (n-C14:0ACP) -> 1-tetradecanoyl-sn-glycerol 3-phosphate + Acyl carrier protein | cytosol | 2.3.1.15 | ECSF_0993 and ECSF_3897 | -
Glycerol-3-phosphate acyltransferase (C14:1) | Glycerol 3-phosphate + Cis-tetradec-7-enoyl-[acyl-carrier protein] (n-C14:1) -> 1-tetradec-7-enoyl-sn-glycerol 3-phosphate + Acyl carrier protein | cytosol | 2.3.1.15 | ECSF_0993 and ECSF_3897 | -
Glycerol-3-phosphate acyltransferase (C16:0) | Glycerol 3-phosphate + Palmitoyl-ACP (n-C16:0ACP) -> 1-hexadecanoyl-sn-glycerol 3-phosphate + Acyl carrier protein | cytosol | 2.3.1.15 | ECSF_0993 and ECSF_3897 | -
Glycerol-3-phosphate acyltransferase (C16:1) | Glycerol 3-phosphate + Cis-hexadec-9-enoyl-[acyl-carrier protein] (n-C16:1) -> 1-hexadec-9-enoyl-sn-glycerol 3-phosphate + Acyl carrier protein | cytosol | 2.3.1.15 | ECSF_0993 and ECSF_3897 | -
Glycerol-3-phosphate acyltransferase (C18:0) | Glycerol 3-phosphate + Octadecanoyl-ACP (n-C18:0ACP) -> 1-octadecanoyl-sn-glycerol 3-phosphate + Acyl carrier protein | cytosol | 2.3.1.15 | ECSF_0993 and ECSF_3897 | -
Glycerol-3-phosphate acyltransferase (C18:1) | Glycerol 3-phosphate + Cis-octadec-11-enoyl-[acyl-carrier protein] (n-C18:1) -> 1-octadec-11-enoyl-sn-glycerol 3-phosphate + Acyl carrier protein | cytosol | 2.3.1.15 | ECSF_0993 and ECSF_3897 | -
Phosphatidylserine syntase (n-C14:0) | CDP-1,2-ditetradecanoylglycerol + L-Serine -> CMP + H+ + Phosphatidylserine (ditetradecanoyl, n-C14:0) | cytosol | - | ECSF_2424 | -
Phosphatidylserine decarboxylase (n-C14:0) | H+ + Phosphatidylserine (ditetradecanoyl, n-C14:0) -> CO2 + Phosphatidylethanolamine (ditetradecanoyl, n-C14:0) | cytosol | - | ECSF_4049 | -
Lysophospholipase L2 (acyltransferase, 2-acyl-glycerophosphoglycerol, n-C12:0) | 2-Acyl-sn-glycero-3-phosphoglycerol (n-C12:0) + Phosphatidylglycerol (didodecanoyl, n-C12:0) -> Acyl phosphatidylglycerol (n-C12:0) + Glycerophosphoglycerol | cytosol | - | ECSF_3665 | -
Phosphatidylserine syntase (n-C12:0) | CDP-1,2-didodecanoylglycerol + L-Serine -> CMP + H+ + Phosphatidylserine (didodecanoyl, n-C12:0) | cytosol | 2.7.8.8 | ECSF_2424 | -
Phosphatidylserine decarboxylase (n-C12:0) | H+ + Phosphatidylserine (didodecanoyl, n-C12:0) -> CO2 + Phosphatidylethanolamine (didodecanoyl, n-C12:0) | cytosol | 4.1.1.65 | ECSF_4049 | -
Acylphosphatase (C12:0) | Dodecanoly-phosphate (n-C12:0) + H2O -> Dodecanoate (n-C12:0) + 2 H+ + Phosphate | cytosol | - | ECSF_0882 | -
2-acyl-glycerophospho-ethanolamine acyltransferase (n-C12:0) | 2-Acyl-sn-glycero-3-phosphoethanolamine (n-C12:0) + ATP + Dodecanoate (n-C12:0) -> AMP + Phosphatidylethanolamine (didodecanoyl, n-C12:0) + Diphosphate | cytosol | - | ECSF_2651 | -
2-acyl-glycerophospho-glycerol acyltransferase (n-C12:0) | 2-Acyl-sn-glycero-3-phosphoglycerol (n-C12:0) + ATP + Dodecanoate (n-C12:0) -> AMP + Phosphatidylglycerol (didodecanoyl, n-C12:0) + Diphosphate | cytosol | - | ECSF_2651 | -
Acyl-(acyl carrier protein):phosphate acyltransferase (C14:0) | H+ + Myristoyl-ACP (n-C14:0ACP) + Phosphate -> Acyl carrier protein + Tetradecanoyl-phosphate (n-C14:0) | cytosol | - | ECSF_0993 and ECSF_0989 | -
Acylphosphatase (C14:0) | H2O + Tetradecanoyl-phosphate (n-C14:0) -> 2 H+ + Phosphate + Tetradecanoate (n-C14:0) | cytosol | - | ECSF_0882 | -
2-acyl-glycerophospho-ethanolamine acyltransferase (n-C14:0) | 2-Acyl-sn-glycero-3-phosphoethanolamine (n-C14:0) + ATP + Tetradecanoate (n-C14:0) -> AMP + Phosphatidylethanolamine (ditetradecanoyl, n-C14:0) + Diphosphate | cytosol | - | ECSF_2651 | -
2-acyl-glycerophospho-glycerol acyltransferase (n-C14:0) | 2-Acyl-sn-glycero-3-phosphoglycerol (n-C14:0) + ATP + Tetradecanoate (n-C14:0) -> AMP + Phosphatidylglycerol (ditetradecanoyl, n-C14:0) + Diphosphate | cytosol | - | ECSF_2651 | -
Acyl-(acyl carrier protein):phosphate acyltransferase (C14:1) | H+ + Phosphate + Cis-tetradec-7-enoyl-[acyl-carrier protein] (n-C14:1) -> Acyl carrier protein + Tetradecanoyl-phosphate (n-C14:1) | cytosol | - | ECSF_0993 and ECSF_0989 | -
Acylphosphatase (C14:1) | H2O + Tetradecanoyl-phosphate (n-C14:1) -> 2 H+ + Phosphate + Tetradecenoate (n-C14:1) | cytosol | - | ECSF_0882 | -
2-acyl-glycerophospho-ethanolamine acyltransferase (n-C14:1) | 2-Acyl-sn-glycero-3-phosphoethanolamine (n-C14:1) + ATP + Tetradecenoate (n-C14:1) -> AMP + Phosphatidylethanolamine (ditetradec-7-enoyl, n-C14:1) + Diphosphate | cytosol | - | ECSF_2651 | -
2-acyl-glycerophospho-glycerol acyltransferase (n-C14:1) | 2-Acyl-sn-glycero-3-phosphoglycerol (n-C14:1) + ATP + Tetradecenoate (n-C14:1) -> AMP + Phosphatidylglycerol (ditetradec-7-enoyl, n-C14:1) + Diphosphate | cytosol | - | ECSF_2651 | -
Acyl-(acyl carrier protein):phosphate acyltransferase (C16:0) | H+ + Palmitoyl-ACP (n-C16:0ACP) + Phosphate -> Acyl carrier protein + Hexadecanoyl-phosphate (n-C16:0) | cytosol | - | ECSF_0993 and ECSF_0989 | -
Acylphosphatase (C16:0) | H2O + Hexadecanoyl-phosphate (n-C16:0) -> 2 H+ + Hexadecanoate (n-C16:0) + Phosphate | cytosol | - | ECSF_0882 | -
2-acyl-glycerophospho-ethanolamine acyltransferase (n-C16:0) | 2-Acyl-sn-glycero-3-phosphoethanolamine (n-C16:0) + ATP + Hexadecanoate (n-C16:0) -> AMP + Phosphatidylethanolamine (dihexadecanoyl, n-C16:0) + Diphosphate | cytosol | 2.3.1.40 | ECSF_2651 | -
2-acyl-glycerophospho-glycerol acyltransferase (n-C16:0) | 2-Acyl-sn-glycero-3-phosphoglycerol (n-C16:0) + ATP + Hexadecanoate (n-C16:0) -> AMP + Phosphatidylglycerol (dihexadecanoyl, n-C16:0) + Diphosphate | cytosol | - | ECSF_2651 | -
Acyl-(acyl carrier protein):phosphate acyltransferase (C16:1) | H+ + Cis-hexadec-9-enoyl-[acyl-carrier protein] (n-C16:1) + Phosphate -> Acyl carrier protein + Hexadecanoyl-phosphate (n-C16:1) | cytosol | - | ECSF_0993 and ECSF_0989 | -
Acylphosphatase (C16:1) | H2O + Hexadecanoyl-phosphate (n-C16:1) -> 2 H+ + Hexadecenoate (n-C16:1) + Phosphate | cytosol | - | ECSF_0882 | -
2-acyl-glycerophospho-ethanolamine acyltransferase (n-C16:1) | 2-Acyl-sn-glycero-3-phosphoethanolamine (n-C16:1) + ATP + Hexadecenoate (n-C16:1) -> AMP + Phosphatidylethanolamine (dihexadec-9enoyl, n-C16:1) + Diphosphate | cytosol | - | ECSF_2651 | -
2-acyl-glycerophospho-glycerol acyltransferase (n-C16:1) | 2-Acyl-sn-glycero-3-phosphoglycerol (n-C16:1) + ATP + Hexadecenoate (n-C16:1) -> AMP + Phosphatidylglycerol (dihexadec-9-enoyl, n-C16:1) + Diphosphate | cytosol | - | ECSF_2651 | -
Acyl-(acyl carrier protein):phosphate acyltransferase (C18:0) | H+ + Octadecanoyl-ACP (n-C18:0ACP) + Phosphate -> Acyl carrier protein + Octadecanoyl-phosphate (n-C18:0) | cytosol | - | ECSF_0993 and ECSF_0989 | -
Acylphosphatase (C18:0) | H2O + Octadecanoyl-phosphate (n-C18:0) -> 2 H+ + Octadecanoate (n-C18:0) + Phosphate | cytosol | - | ECSF_0882 | -
2-acyl-glycerophospho-ethanolamine acyltransferase (n-C18:0) | 2-Acyl-sn-glycero-3-phosphoethanolamine (n-C18:0) + ATP + Octadecanoate (n-C18:0) -> AMP + Phosphatidylethanolamine (dioctadecanoyl, n-C18:0) + Diphosphate | cytosol | 2.3.1.40 | ECSF_2651 | -
2-acyl-glycerophospho-glycerol acyltransferase (n-C18:0) | 2-Acyl-sn-glycero-3-phosphoglycerol (n-C18:0) + ATP + Octadecanoate (n-C18:0) -> AMP + Phosphatidylglycerol (dioctadecanoyl, n-C18:0) + Diphosphate | cytosol | - | ECSF_2651 | -
Acyl-(acyl carrier protein):phosphate acyltransferase (C18:1) | H+ + Cis-octadec-11-enoyl-[acyl-carrier protein] (n-C18:1) + Phosphate -> Acyl carrier protein + Octadecanoyl-phosphate (n-C18:1) | cytosol | - | ECSF_0993 and ECSF_0989 | -
Acylphosphatase (C18:1) | H2O + Octadecanoyl-phosphate (n-C18:1) -> 2 H+ + Octadecenoate (n-C18:1) + Phosphate | cytosol | - | ECSF_0882 | -
2-acyl-glycerophospho-ethanolamine acyltransferase (n-C18:1) | 2-Acyl-sn-glycero-3-phosphoethanolamine (n-C18:1) + ATP + Octadecenoate (n-C18:1) -> AMP + Phosphatidylethanolamine (dioctadec-11-enoyl, n-C18:1) + Diphosphate | cytosol | - | ECSF_2651 | -

Subsystem: Glycerophospholipid Metabolism